Text mining of the figure suggests these Homo sapiens genes: TERT, XIAP, BAX, BAD

Caption: TERT is involved in major signaling pathways and participates in regulation of gene expression. There are several positive feedback loops that are formed due to mutual stimulation between TERT expression level and products of target genes of Wnt/β-catenin, c-Myc and NF-κB signaling pathways. TERT in complex with BRG1 binds to the promoter regions of the Wnt/β-catenin target genes and participates in their regulation. Further, telomerase can modulate the expression of the NF-κB signaling pathway, forming the TERT–NF-kB subunit p65 complex. This leads to an increase in the expression of pro-apoptotic genes, including Bcl-2, which is able to induce telomerase transcription and increase its functional activity. NF-κB is also able to negatively regulate the stability of p53 via E3 ubiquitin ligase MDM2. Activation of p53 leads to an increase in the level of transcription of pro-apoptotic proteins and a decrease in the level of telomerase. Furthermore, stable signaling through Wnt/β-catenin pathway leads to the accumulation of active p53, which can contribute to β-catenin degradation. The positive regulators of TERT include NF-κB itself, β-catenin in complex with transcription factor 4 (TCF4) and Kruppel-like factor 4 (Klf4), and c-Myc. Altogether, increased signaling of NF-κB pathway and elevated TERT levels promote cell survival by upregulation of anti-apoptotic genes, whereas p53 activation promotes apoptosis through activation of pro-apoptotic genes.
Paper: Multiple Actions of Telomerase Reverse Transcriptase in Cell Death Regulation. Anastasia I. Palamarchuk, et al. Biomedicines. 2023 Apr;11(4). PMC10136030, F3
Pathway figure: TERT is involved in major signaling pathways and participates in regulation of gene expression
